Pathway: Siderophore biosynthesis
Organism: Staphylococcus aureus (strain USA300)

Class: Siderophore biosynthesis

Member: N-(2-amino-2-carboxyethyl)-L-glutamate synthase, gene sbnA (SAUSA300_0118), UniProt Q2FKE3, EC 2.5.1.140
  O-phospho-L-serine + L-glutamate = N-[(2S)-2-amino-2-carboxyethyl]-L-glutamate + phosphate + H(+) [RHEA:52384]
  Cofactors: pyridoxal 5'-phosphate
  Function: Catalyzes the synthesis of N-((2S)-2-amino-2-carboxyethyl)-L-glutamate (ACEGA) from O-phospho-L-serine and L-glutamate. Involved in the biosynthesis of L-2,3-diaminopropionic acid (L-Dap), a precursor of staphyloferrin B and antibiotics.
  Evidence for the pathway: by similarity
